One subsystem of OptFlux repository model iTO977, a genome-scale metabolic model of Saccharomyces cerevisiae S288C: 133 reactions and 86 genes.

1. Fatty acid permease
   decanoic acid_C10H20O2 [extracellular] => decanoic acid_C10H20O2 [cytoplasm]

2. Fatty acid permease
   lauric acid_C12H24O2 [extracellular] => lauric acid_C12H24O2 [cytoplasm]

3. Galactose transporter
   D-galactose_C6H12O6 [extracellular] => D-galactose_C6H12O6 [cytoplasm]
   Genes: ((((STL1 [YDR536W] or HXT10 [YFL011W]) or HXT9 [YJL219W]) or GAL2 [YLR081W]) or HXT14 [YNL318C]) or HXT11 [YOL156W]

4. Basic amino-acid permease
   L-arginine_C6H14N4O2 [extracellular] + H(+) [extracellular] <=> L-arginine_C6H14N4O2 [cytoplasm]
   Genes: (CAN1 [YEL063C] or GAP1 [YKR039W]) or ALP1 [YNL270C]

5. Carboxylic acid transporter protein homolog
   H(+) [extracellular] + pyruvate_C3H4O3 [extracellular] <=> pyruvate_C3H4O3 [cytoplasm]
   Genes: JEN1 [YKL217W]

6. Carboxylic acid transporter protein homolog
   H(+) [extracellular] + (R)-lactate_C3H6O3 [extracellular] <=> (R)-lactate_C3H6O3 [cytoplasm]
   Genes: JEN1 [YKL217W]

7. High-affinity potassium transport protein
   H(+) [extracellular] + potassium [extracellular] <=> potassium [cytoplasm]
   Genes: TRK1 [YJL129C]

8. General alpha-glucoside permease
   maltose_C12H22O11 [extracellular] + H(+) [extracellular] => maltose_C12H22O11 [cytoplasm]
   Genes: (MPH2 [YDL247W] or MAL11 [YGR289C]) or MPH3 [YJR160C]

9. Transport of fatty acids, extracellular
   tetradecanoyl-9-ene acid [extracellular] => tetradecanoyl-9-ene acid [cytoplasm]

10. Maltose permease MAL31
   malate_C4H6O5 [extracellular] + H(+) [extracellular] <=> malate_C4H6O5 [cytoplasm]
   Genes: MAL31 [YBR298C]

11. a-ketoglutarate/malate translocator, extracellular
   malate_C4H6O5 [extracellular] + 2-oxoglutarate_C5H6O5 [cytoplasm] <=> malate_C4H6O5 [cytoplasm] + 2-oxoglutarate_C5H6O5 [extracellular]

12. Transport of a-ketoglutarate, extracellular
   H(+) [extracellular] + 2-oxoglutarate_C5H6O5 [extracellular] <=> 2-oxoglutarate_C5H6O5 [cytoplasm]

13. Myo-inositol transporter 1
   H(+) [extracellular] + myo-inositol_C6H12O6 [extracellular] => myo-inositol_C6H12O6 [cytoplasm]
   Genes: ITR1 [YDR497C] or ITR2 [YOL103W]

14. Transport of fatty acids, extracellular
   palmitic acid_C16H32O2 [extracellular] => palmitic acid_C16H32O2 [cytoplasm]

15. Transport of fatty acids, extracellular
   myristic acid_C14H28O2 [extracellular] => myristic acid_C14H28O2 [cytoplasm]

16. Transport of dicarboxylates, extracellular
   H(+) [extracellular] + fumarate_C4H4O4 [extracellular] <=> fumarate_C4H4O4 [cytoplasm]

17. Transport of citrate, extracellular
   H(+) [extracellular] + citrate_C6H8O7 [extracellular] <=> citrate_C6H8O7 [cytoplasm]

18. Transport of succinate, extracellular
   H(+) [extracellular] + succinate_C4H6O4 [extracellular] <=> succinate_C4H6O4 [cytoplasm]

19. Transport of ethanol, extracellular
   ethanol_C2H6O [extracellular] <=> ethanol_C2H6O [cytoplasm]

20. Transport of formate, extracellular
   formate_CH2O2 [extracellular] <=> formate_CH2O2 [cytoplasm]

21. Transport of xanthine, extracellular
   xanthine_C5H4N4O2 [extracellular] <=> xanthine_C5H4N4O2 [cytoplasm]

22. Transport of hypoxanthine, extracellular
   H(+) [extracellular] + hypoxanthine_C5H4N4O [extracellular] <=> hypoxanthine_C5H4N4O [cytoplasm]

23. GABA-specific permease
   H(+) [extracellular] + 5-aminolevulinate_C5H9NO3 [extracellular] => 5-aminolevulinate_C5H9NO3 [cytoplasm]
   Genes: UGA4 [YDL210W]

24. Urea active transporter
   urea_CH4N2O [extracellular] + 2 H(+) [extracellular] <=> urea_CH4N2O [cytoplasm]
   Genes: DUR3 [YHL016C]

25. Fatty acid permease
   C24 acid [extracellular] => C24 acid [cytoplasm]

26. Transport of sucrose, extracellular
   H(+) [extracellular] + sucrose_C12H22O11 [extracellular] => sucrose_C12H22O11 [cytoplasm]

27. General amino acid permease AGP2
   carnitinium_C7H15NO3 [extracellular] <=> carnitinium_C7H15NO3 [cytoplasm]
   Genes: AGP2 [YBR132C]

28. General amino acid permease AGP3
   H(+) [extracellular] + L-aspartate_C4H7NO4 [extracellular] <=> L-aspartate_C4H7NO4 [cytoplasm]
   Genes: (AGP3 [YFL055W] or GAP1 [YKR039W]) or DIP5 [YPL265W]

29. Transport of a-methylglucoside, extracellular
   methylglucoside_C7H14O6 [extracellular] <=> methylglucoside_C7H14O6 [cytoplasm]

30. Thiamine transporter
   H(+) [extracellular] + thiamin_C12H17N4OS [extracellular] => thiamin_C12H17N4OS [cytoplasm]
   Genes: (THI7 [YLR237W] or NRT1 [YOR071C]) or THI72 [YOR192C]

31. Transport of arabinose (low affinity), extracellular
   D-arabinose_C5H10O5 [extracellular] <=> D-arabinose_C5H10O5 [cytoplasm]

32. Transport of sorbose, extracellular
   sorbose_C6H12O6 [extracellular] <=> sorbose_C6H12O6 [cytoplasm]

33. S-methylmethionine permease 1
   S-methyl-L-methionine_C6H13NO2S [extracellular] + H(+) [extracellular] => S-methyl-L-methionine_C6H13NO2S [cytoplasm]
   Genes: MMP1 [YLL061W]

34. Fatty acid permease
   C26 acid [extracellular] => C26 acid [cytoplasm]

35. Proline-specific permease
   H(+) [extracellular] + gamma-aminobutyrate_C4H9NO2 [extracellular] => gamma-aminobutyrate_C4H9NO2 [cytoplasm]
   Genes: UGA4 [YDL210W] or PUT4 [YOR348C]

36. Transport of deoxycytidine, extracellular
   H(+) [extracellular] + deoxycytidine_C9H13N3O4 [extracellular] => deoxycytidine_C9H13N3O4 [cytoplasm]

37. Transport of deoxyuridine, extracellular
   H(+) [extracellular] + deoxyuridine_C9H12N2O5 [extracellular] => deoxyuridine_C9H12N2O5 [cytoplasm]

38. Transport of methane, extracellular
   methane_CH4 [extracellular] <=> methane_CH4 [cytoplasm]

39. LoW_Affinity glucose transporter HXT1
   alpha-D-mannose_C6H12O6 [extracellular] => alpha-D-mannose_C6H12O6 [cytoplasm]
   Genes: (((((((((((((HXT15 [YDL245C] or HXT7 [YDR342C]) or HXT6 [YDR343C]) or HXT3 [YDR345C]) or HXT13 [YEL069C]) or HXT10 [YFL011W]) or HXT4 [YHR092C]) or HXT1 [YHR094C]) or HXT5 [YHR096C]) or HXT8 [YJL214W]) or HXT9 [YJL219W]) or HXT16 [YJR158W]) or HXT2 [YMR011W]) or HXT17 [YNR072W]) or HXT11 [YOL156W]

40. LoW_Affinity glucose transporter HXT1
   D-fructose_C6H12O6 [extracellular] => D-fructose_C6H12O6 [cytoplasm]
   Genes: (((((((((((((HXT15 [YDL245C] or HXT7 [YDR342C]) or HXT6 [YDR343C]) or HXT3 [YDR345C]) or HXT13 [YEL069C]) or HXT10 [YFL011W]) or HXT4 [YHR092C]) or HXT1 [YHR094C]) or HXT5 [YHR096C]) or HXT8 [YJL214W]) or HXT9 [YJL219W]) or HXT16 [YJR158W]) or HXT2 [YMR011W]) or HXT17 [YNR072W]) or HXT11 [YOL156W]

41. Transport of acetaldehyde, extracellular
   acetaldehyde_C2H4O [extracellular] <=> acetaldehyde_C2H4O [cytoplasm]

42. Transport of deoxyinosine, extracellular
   H(+) [extracellular] + deoxyinosine_C10H12N4O4 [extracellular] => deoxyinosine_C10H12N4O4 [cytoplasm]

43. Transport of dTTP, extracellular
   dTTP_C10H17N2O14P3 [extracellular] <=> dTTP_C10H17N2O14P3 [cytoplasm]

44. Transport of deoxyguanosine, extracellular
   H(+) [extracellular] + deoxyguanosine_C10H13N5O4 [extracellular] => deoxyguanosine_C10H13N5O4 [cytoplasm]

45. Transport of adenosine 3',5'-bisphosphate, extracellular
   adenosine 3',5'-bisphosphate_C10H15N5O10P2 [extracellular] <=> adenosine 3',5'-bisphosphate_C10H15N5O10P2 [cytoplasm]

46. Transport of deoxyadenosine, extracellular
   H(+) [extracellular] + deoxyadenosine_C10H13N5O3 [extracellular] => deoxyadenosine_C10H13N5O3 [cytoplasm]

47. Galactose transporter
   alpha-D-glucose_C6H12O6 [extracellular] => alpha-D-glucose_C6H12O6 [cytoplasm]
   Genes: (((((((((((((((HXT15 [YDL245C] or HXT7 [YDR342C]) or HXT6 [YDR343C]) or HXT3 [YDR345C]) or STL1 [YDR536W]) or HXT13 [YEL069C]) or HXT10 [YFL011W]) or HXT4 [YHR092C]) or HXT1 [YHR094C]) or HXT5 [YHR096C]) or HXT8 [YJL214W]) or HXT9 [YJL219W]) or HXT16 [YJR158W]) or GAL2 [YLR081W]) or HXT2 [YMR011W]) or HXT17 [YNR072W]) or HXT11 [YOL156W]

48. Inorganic phosphate transporter
   H(+) [extracellular] + phosphate_H3O4P [extracellular] <=> phosphate_H3O4P [cytoplasm]
   Genes: (PHO90 [YJL198W] or PHO84 [YML123C]) or PHO91 [YNR013C]

49. Transport of fatty acids, extracellular
   octadecanoyl-9-ene acid [extracellular] => oleic acid_C18H34O2 [cytoplasm]

50. Transport of glyceraldehyde, extracellular
   glycolaldehyde_C2H4O2 [extracellular] <=> glycolaldehyde_C2H4O2 [cytoplasm]

51. ATP drain flux for constant maintanence requirements
   ATP_C10H16N5O13P3 => phosphate_H3O4P + ADP_C10H15N5O10P2  (cytoplasm)

52. Transport of fatty acids, extracellular
   stearic acid_C18H36O2 [extracellular] => stearic acid_C18H36O2 [cytoplasm]

53. Transport of fatty acids, extracellular
   hexadecanoyl-9-ene acid [extracellular] => hexadecanoyl-9-ene acid [cytoplasm]

54. H(+)/biotin symporter
   H(+) [extracellular] + biotin_C10H16N2O3S [extracellular] <=> biotin_C10H16N2O3S [cytoplasm]
   Genes: VHT1 [YGR065C]

55. General amino acid permease AGP1
   L-serine_C3H7NO3 [extracellular] + H(+) [extracellular] <=> L-serine_C3H7NO3 [cytoplasm]
   Genes: (((AGP1 [YCL025C] or GNP1 [YDR508C]) or AGP3 [YFL055W]) or GAP1 [YKR039W]) or DIP5 [YPL265W]

56. General amino acid permease AGP1
   L-threonine_C4H9NO3 [extracellular] + H(+) [extracellular] <=> L-threonine_C4H9NO3 [cytoplasm]
   Genes: ((TAT1 [YBR069C] or AGP1 [YCL025C]) or GNP1 [YDR508C]) or GAP1 [YKR039W]

57. General amino acid permease AGP1
   H(+) [extracellular] + L-tyrosine_C9H11NO3 [extracellular] <=> L-tyrosine_C9H11NO3 [cytoplasm]
   Genes: ((((BAP2 [YBR068C] or TAT1 [YBR069C]) or AGP1 [YCL025C]) or BAP3 [YDR046C]) or GAP1 [YKR039W]) or TAT2 [YOL020W]

58. General amino acid permease AGP1
   H(+) [extracellular] + L-valine_C5H11NO2 [extracellular] <=> L-valine_C5H11NO2 [cytoplasm]
   Genes: (((BAP2 [YBR068C] or TAT1 [YBR069C]) or AGP1 [YCL025C]) or BAP3 [YDR046C]) or GAP1 [YKR039W]

59. Purine-cytosine permease FCY2
   H(+) [extracellular] + adenine_C5H5N5 [extracellular] => adenine_C5H5N5 [cytoplasm]
   Genes: ((FCY2 [YER056C] or FCY21 [YER060W]) or FCY22 [YER060W_A]) or TPN1 [YGL186C]

60. Purine-cytosine permease FCY2
   H(+) [extracellular] + guanine_C5H5N5O [extracellular] <=> guanine_C5H5N5O [cytoplasm]
   Genes: ((FCY2 [YER056C] or FCY21 [YER060W]) or FCY22 [YER060W_A]) or TPN1 [YGL186C]

61. Purine-cytosine permease FCY2
   H(+) [extracellular] + cytosine_C4H5N3O [extracellular] => cytosine_C4H5N3O [cytoplasm]
   Genes: ((FCY2 [YER056C] or FCY21 [YER060W]) or FCY22 [YER060W_A]) or TPN1 [YGL186C]

62. Uracil permease
   uracil_C4H4N2O2 [extracellular] + H(+) [extracellular] => uracil_C4H4N2O2 [cytoplasm]
   Genes: FUR4 [YBR021W]

63. Vitamin B6 transporter TPN1
   pyridoxine_C8H11NO3 [extracellular] => pyridoxine_C8H11NO3 [cytoplasm]
   Genes: TPN1 [YGL186C]

64. Na(+)/H(+) antiporter
   sodium [extracellular] <=> H(+) [extracellular] + sodium [cytoplasm]
   Genes: NHA1 [YLR138W]

65. Transport of D-xylose, extracellular
   D-xylose_C5H10O5 [extracellular] <=> D-xylose_C5H10O5 [cytoplasm]

66. Glycerol uptake/efflux facilitator protein
   glycerol_C3H8O3 [extracellular] <=> glycerol_C3H8O3 [cytoplasm]
   Genes: FPS1 [YLL043W]

67. Transport of riboflavin, extracellular
   H(+) [extracellular] + riboflavin_C17H20N4O6 [extracellular] => riboflavin_C17H20N4O6 [cytoplasm]

68. Pantothenate transporter FEN2
   H(+) [extracellular] + (R)-pantothenate_C9H17NO5 [extracellular] <=> (R)-pantothenate_C9H17NO5 [cytoplasm]
   Genes: FEN2 [YCR028C]

69. Transport of carbon dioxide, extracellular
   CO2_CO2 [extracellular] <=> CO2_CO2 [cytoplasm]

70. Transport of nicotinamide mononucleotide, extracellular
   H(+) [extracellular] + nicotinamide mononucleotide_C11H15N2O8P [extracellular] => nicotinamide mononucleotide_C11H15N2O8P [cytoplasm]

71. Transport of adenosine, extracellular
   H(+) [extracellular] + adenosine_C10H13N5O4 [extracellular] => adenosine_C10H13N5O4 [cytoplasm]

72. Transport of putrescine, extracellular
   H(+) [extracellular] + putrescine_C4H12N2 [extracellular] => putrescine_C4H12N2 [cytoplasm]

73. S-adenosylmethionine permease SAM3
   S-adenosyl-L-methionine_C15H22N6O5S [extracellular] + H(+) [extracellular] => S-adenosyl-L-methionine_C15H22N6O5S [cytoplasm]
   Genes: SAM3 [YPL274W]

74. Transport of spermidine, extracellular
   spermidine_C7H19N3 [extracellular] + H(+) [extracellular] => spermidine_C7H19N3 [cytoplasm]
   Genes: ((((AGP2 [YBR132C] or DUR3 [YHL016C]) or GAP1 [YKR039W]) or TPO1 [YLL028W]) or SAM3 [YPL274W]) or TPO4 [YOR273C]

75. Acetate transporter
   H(+) [extracellular] + acetate_C2H4O2 [extracellular] <=> acetate_C2H4O2 [cytoplasm]
   Genes: ADY2 [YCR010C] or BPH1 [YCR032W]

76. Transport of inosine, extracellular
   H(+) [extracellular] + inosine_C10H12N4O5 [extracellular] => inosine_C10H12N4O5 [cytoplasm]

77. Transport of 7,8-diaminononanoate, extracellular
   H(+) [extracellular] + 7,8-diaminononanoate_C9H20N2O2 [extracellular] <=> 7,8-diaminononanoate_C9H20N2O2 [cytoplasm]

78. Transport of xanthosine, extracellular
   H(+) [extracellular] + xanthosine_C10H12N4O6 [extracellular] => xanthosine_C10H12N4O6 [cytoplasm]

79. Transport of 8-amino-7-oxononanoate, extracellular
   H(+) [extracellular] + 8-amino-7-oxononanoate_C9H17NO3 [extracellular] <=> 8-amino-7-oxononanoate_C9H17NO3 [cytoplasm]

80. Transport of guanosine, extracellular
   H(+) [extracellular] + guanosine_C10H13N5O5 [extracellular] => guanosine_C10H13N5O5 [cytoplasm]

81. Transport of D-glucosamine 6-phosphate, extracellular
   D-glucosamine 6-phosphate_C6H14NO8P [extracellular] <=> D-glucosamine 6-phosphate_C6H14NO8P [cytoplasm]

82. 7-keto 8-aminopelargonic acid transporter
   H(+) [extracellular] + biotin_C10H16N2O3S [extracellular] => biotin_C10H16N2O3S [cytoplasm]
   Genes: BIO5 [YNR056C]

83. Transport of thymine, extracellular
   thymine_C5H6N2O2 [extracellular] <=> H(+) [extracellular] + thymine_C5H6N2O2 [cytoplasm]

84. Transport of cytidine, extracellular
   H(+) [extracellular] + cytidine_C9H13N3O5 [extracellular] => cytidine_C9H13N3O5 [cytoplasm]

85. Transport of oxygen, extracellular
   oxygen [extracellular] <=> oxygen [cytoplasm]

86. Transport of pimelic acid, extracellular
   pimelic acid_C7H12O4 [extracellular] => pimelic acid_C7H12O4 [cytoplasm]

87. Transport of thymidine, extracellular
   H(+) [extracellular] + thymidine_C10H14N2O5 [extracellular] => thymidine_C10H14N2O5 [cytoplasm]

88. Transport of spermine, extracellular
   spermine_C10H26N4 [extracellular] => spermine_C10H26N4 [cytoplasm]

89. Transport of oxidized glutathione, extracellular
   oxidized glutathione_C20H32N6O12S2 [extracellular] => oxidized glutathione_C20H32N6O12S2 [cytoplasm]

90. Peptide transporter PTR2
   H(+) [extracellular] + dipeptide_C4H6N2O3R2 [extracellular] => dipeptide_C4H6N2O3R2 [cytoplasm]
   Genes: PTR2 [YKR093W]

91. Peptide transporter PTR2
   H(+) [extracellular] + oligopeptide [extracellular] => oligopeptide [cytoplasm]
   Genes: PTR2 [YKR093W]

92. Peptide transporter PTR2
   peptide [extracellular] + H(+) [extracellular] => peptide [cytoplasm]
   Genes: PTR2 [YKR093W]

93. Transport of fucose, extracellular
   H(+) [extracellular] + beta-D-fucose_C6H12O5 [extracellular] <=> beta-D-fucose_C6H12O5 [cytoplasm]

94. Allantoate permease
   allantoate_C4H8N4O4 [extracellular] => allantoate_C4H8N4O4 [cytoplasm]
   Genes: DAL5 [YJR152W]

95. Allantoin permease
   allantoin_C4H6N4O3 [extracellular] => allantoin_C4H6N4O3 [cytoplasm]
   Genes: DAL4 [YIR028W]

96. Dicarboxylic amino acid permease
   H(+) [extracellular] + glycine_C2H5NO2 [extracellular] <=> glycine_C2H5NO2 [cytoplasm]
   Genes: ((GAP1 [YKR039W] or TAT2 [YOL020W]) or PUT4 [YOR348C]) or DIP5 [YPL265W]

97. Arginine permease
   L-ornithine_C5H12N2O2 [extracellular] + H(+) [extracellular] <=> L-ornithine_C5H12N2O2 [cytoplasm]
   Genes: CAN1 [YEL063C] or GAP1 [YKR039W]

98. General amino acid permease AGP1
   L-alanine_C3H7NO2 [extracellular] + H(+) [extracellular] <=> L-alanine_C3H7NO2 [cytoplasm]
   Genes: (((AGP1 [YCL025C] or GAP1 [YKR039W]) or TAT2 [YOL020W]) or PUT4 [YOR348C]) or DIP5 [YPL265W]

99. General amino acid permease AGP1
   L-glutamate_C5H9NO4 [extracellular] <=> L-glutamate_C5H9NO4 [cytoplasm]
   Genes: (((AGP1 [YCL025C] or STL1 [YDR536W]) or AGP3 [YFL055W]) or GAP1 [YKR039W]) or DIP5 [YPL265W]

100. General amino acid permease AGP1
   L-phenylalanine_C9H11NO2 [extracellular] + H(+) [extracellular] <=> L-phenylalanine_C9H11NO2 [cytoplasm]
   Genes: (((BAP2 [YBR068C] or AGP1 [YCL025C]) or BAP3 [YDR046C]) or GAP1 [YKR039W]) or TAT2 [YOL020W]

101. General amino acid permease AGP1
   L-methionine_C5H11NO2S [extracellular] + H(+) [extracellular] <=> L-methionine_C5H11NO2S [cytoplasm]
   Genes: (((((BAP2 [YBR068C] or AGP1 [YCL025C]) or BAP3 [YDR046C]) or GNP1 [YDR508C]) or MUP1 [YGR055W]) or MUP3 [YHL036W]) or GAP1 [YKR039W]

102. General amino acid permease AGP1
   L-leucine_C6H13NO2 [extracellular] + H(+) [extracellular] <=> L-leucine_C6H13NO2 [cytoplasm]
   Genes: ((((BAP2 [YBR068C] or TAT1 [YBR069C]) or AGP1 [YCL025C]) or BAP3 [YDR046C]) or GNP1 [YDR508C]) or GAP1 [YKR039W]

103. General amino acid permease AGP1
   H(+) [extracellular] + L-isoleucine_C6H13NO2 [extracellular] <=> L-isoleucine_C6H13NO2 [cytoplasm]
   Genes: (((BAP2 [YBR068C] or TAT1 [YBR069C]) or AGP1 [YCL025C]) or BAP3 [YDR046C]) or GAP1 [YKR039W]

104. General amino acid permease AGP1
   H(+) [extracellular] + L-histidine_C6H9N3O2 [extracellular] <=> L-histidine_C6H9N3O2 [cytoplasm]
   Genes: ((TAT1 [YBR069C] or AGP1 [YCL025C]) or HIP1 [YGR191W]) or GAP1 [YKR039W]

105. General amino acid permease AGP1
   H(+) [extracellular] + L-glutamine_C5H10N2O3 [extracellular] <=> L-glutamine_C5H10N2O3 [cytoplasm]
   Genes: ((AGP1 [YCL025C] or GNP1 [YDR508C]) or GAP1 [YKR039W]) or DIP5 [YPL265W]

106. General amino acid permease AGP1
   L-asparagine_C4H8N2O3 [extracellular] + H(+) [extracellular] <=> L-asparagine_C4H8N2O3 [cytoplasm]
   Genes: ((AGP1 [YCL025C] or GNP1 [YDR508C]) or GAP1 [YKR039W]) or DIP5 [YPL265W]

107. General amino-acid permease GAP1
   L-lysine_C6H14N2O2 [extracellular] + H(+) [extracellular] <=> L-lysine_C6H14N2O2 [cytoplasm]
   Genes: GAP1 [YKR039W] or LYP1 [YNL268W]

108. Ammonium transporter MEP1
   NH3_H3N [extracellular] <=> NH3_H3N [cytoplasm]
   Genes: ((ATO3 [YDR384C] or MEP1 [YGR121C]) or MEP2 [YNL142W]) or MEP3 [YPR138C]

109. ATP-dependent permease AUS1
   ergosta-5,7,22,24(28)-tetraen-3beta-ol_C28H42O [extracellular] <=> ergosta-5,7,22,24(28)-tetraen-3beta-ol_C28H42O [cytoplasm]
   Genes: AUS1 [YOR011W]

110. ATP-dependent permease AUS1
   ergosterol_C28H44O [extracellular] <=> ergosterol_C28H44O [cytoplasm]
   Genes: PDR11 [YIL013C] or AUS1 [YOR011W]

111. ATP-dependent permease AUS1
   lanosterol_C30H50O [extracellular] <=> lanosterol_C30H50O [cytoplasm]
   Genes: PDR11 [YIL013C] or AUS1 [YOR011W]

112. ATP-dependent permease AUS1
   zymosterol_C27H44O [extracellular] <=> zymosterol_C27H44O [cytoplasm]
   Genes: PDR11 [YIL013C] or AUS1 [YOR011W]

113. ATP-dependent permease AUS1
   fecosterol_C28H46O [extracellular] <=> fecosterol_C28H46O [cytoplasm]
   Genes: PDR11 [YIL013C] or AUS1 [YOR011W]

114. ATP-dependent permease AUS1
   4,4-dimethylzymosterol_C29H48O [extracellular] <=> 4,4-dimethylzymosterol_C29H48O [cytoplasm]
   Genes: AUS1 [YOR011W]

115. ATP-dependent permease AUS1
   5alpha-ergosta-7,22-dien-3beta-ol_C28H46O [extracellular] <=> 5alpha-ergosta-7,22-dien-3beta-ol_C28H46O [cytoplasm]
   Genes: AUS1 [YOR011W]

116. ATP-dependent permease AUS1
   episterol_C28H46O [extracellular] <=> episterol_C28H46O [cytoplasm]
   Genes: PDR11 [YIL013C] or AUS1 [YOR011W]

117. Plasma membrane ATPase 1, EC 3.6.3.6
   ATP_C10H16N5O13P3 [cytoplasm] => H(+) [extracellular] + phosphate_H3O4P [cytoplasm] + ADP_C10H15N5O10P2 [cytoplasm]
   Genes: ((PMP1 [YCR024C_A] or PMP2 [YEL017C_A]) or PMA1 [YGL008C]) or PMA2 [YPL036W]

118. General amino-acid permease GAP1
   L-proline_C5H9NO2 [extracellular] + H(+) [extracellular] <=> L-proline_C5H9NO2 [cytoplasm]
   Genes: GAP1 [YKR039W] or PUT4 [YOR348C]

119. Leu/Val/Ile amino-acid permease
   H(+) [extracellular] + L-tryptophan_C11H12N2O2 [extracellular] <=> L-tryptophan_C11H12N2O2 [cytoplasm]
   Genes: (((BAP2 [YBR068C] or TAT1 [YBR069C]) or BAP3 [YDR046C]) or GAP1 [YKR039W]) or TAT2 [YOL020W]

120. Leu/Val/Ile amino-acid permease
   H(+) [extracellular] + L-cysteine_C3H7NO2S [extracellular] <=> L-cysteine_C3H7NO2S [cytoplasm]
   Genes: ((((BAP2 [YBR068C] or TAT1 [YBR069C]) or BAP3 [YDR046C]) or GNP1 [YDR508C]) or GAP1 [YKR039W]) or TAT2 [YOL020W]

121. Glycerophosphoinositol plasma membrane permease
   glycerophosphatidylcholine [extracellular] <=> glycerophosphatidylcholine [cytoplasm]
   Genes: GIT1 [YCR098C]

122. Glycerophosphoinositol plasma membrane permease
   glycerophosphatidyl-D-myo-inositol [extracellular] <=> glycerophosphatidyl-D-myo-inositol [cytoplasm]
   Genes: GIT1 [YCR098C]

123. Transport of glucitol, extracellular
   H(+) [extracellular] + L-glucitol_C6H14O6 [extracellular] => L-glucitol_C6H14O6 [cytoplasm]

124. Choline transport protein
   H(+) [extracellular] + choline_C5H14NO [extracellular] => choline_C5H14NO [cytoplasm]
   Genes: HNM1 [YGL077C]

125. Sulfate permease 1
   sulfate_H2O4S [extracellular] => sulfate_H2O4S [cytoplasm]
   Genes: (SUL1 [YBR294W] or VSB1 [YGR125W]) or SUL2 [YLR092W]

126. Transport of glucosamine, extracellular
   glucosamine_C6H13NO5 [extracellular] + H(+) [extracellular] <=> glucosamine_C6H13NO5 [cytoplasm]

127. Transport of mannitol, extracellular
   H(+) [extracellular] + D-mannitol_C6H14O6 [extracellular] => D-mannitol_C6H14O6 [cytoplasm]

128. Transport of melibiose, extracellular
   melibiose_C12H22O11 [extracellular] + H(+) [extracellular] => melibiose_C12H22O11 [cytoplasm]

129. Transport of N-acetylglucosamine, extracellular
   H(+) [extracellular] + N-acetyl-D-glucosamine_C8H15NO6 [extracellular] => N-acetyl-D-glucosamine_C8H15NO6 [cytoplasm]

130. Uridine permease
   uridine_C9H12N2O6 [extracellular] + H(+) [extracellular] => uridine_C9H12N2O6 [cytoplasm]
   Genes: FUI1 [YBL042C]

131. Transport of rhamnose, extracellular
   H(+) [extracellular] + D-rhamnose_C6H12O5 [extracellular] => D-rhamnose_C6H12O5 [cytoplasm]

132. Transport of ribose, extracellular
   H(+) [extracellular] + D-ribose_C5H10O5 [extracellular] => D-ribose_C5H10O5 [cytoplasm]

133. Transport of trehalose, extracellular
   H(+) [extracellular] + alpha,alpha-trehalose_C12H22O11 [extracellular] => alpha,alpha-trehalose_C12H22O11 [cytoplasm]

Genes: STL1, HXT10, HXT9, GAL2, HXT14, HXT11, CAN1, GAP1, ALP1, JEN1, TRK1, MPH2, MAL11, MPH3, MAL31, ITR1, ITR2, UGA4, DUR3, AGP2, AGP3, DIP5, THI7, NRT1, THI72, MMP1, PUT4, HXT15, HXT7, HXT6, HXT3, HXT13, HXT4, HXT1, HXT5, HXT8, HXT16, HXT2, HXT17, PHO90, PHO84, PHO91, VHT1, AGP1, GNP1, TAT1, BAP2, BAP3, TAT2, FCY2, FCY21, FCY22, TPN1, FUR4, NHA1, FPS1, FEN2, SAM3, TPO1, TPO4, ADY2, BPH1, BIO5, PTR2, DAL5, DAL4, MUP1, MUP3, HIP1, LYP1, ATO3, MEP1, MEP2, MEP3, AUS1, PDR11, PMP1, PMP2, PMA1, PMA2, GIT1, HNM1, SUL1, VSB1, SUL2, FUI1

Subsystem: Transport, extracellular